YLR406C-A (SGD:S000028683)
GO-CAM causal activity model. Organism: Saccharomyces cerevisiae S288C.

Annotated activities:
- YLR406C-A has no recorded molecular function [no data found: GO_REF:0000015]
- YLR406C-A has no recorded biological process [no data found: GO_REF:0000015]
Other statements:
- YLR406C-A (located in fungal-type vacuole) [high throughput direct assay: PMID 26928762]